Reaction: H2O + L-Methionine <-> NH3 + 2-Oxobutyrate + Methanethiol (SABIO-RK)

Clostridium sporogenes: methionine gamma-lyase (EC 4.4.1.11). Source: Isolation and purification of L-methionine-alpha-deamino-gamma-mercaptomethane-lyase (L-methioninase) from Clostridium sporogenes (PMID 4720797).
  L-Methionine + H2O => Methanethiol + 2-Oxobutyrate + NH3; cofactor Pyridoxal phosphate; pH 7.4, 37 °C; Km(L-Methionine) 0.078 to 0.09 M, Km(Pyridoxal phosphate) 1e-05 M
Entamoeba histolytica: methionine gamma-lyase (EC 4.4.1.11), metg (Q86D27). Source: Identification and characterization of two isoenzymes of methionine gamma-lyase from Entamoeba histolytica: a key enzyme of sulfur-amino acid degradation in an anaerobic parasitic protist that lacks forward and reverse trans-sulfuration pathways (PMID 12920135).
  H2O + L-Methionine => NH3 + 2-Oxobutyrate + Methanethiol; recombinant; pH 6.8, 36 °C; concentration(L-Methionine) 0.0002 to 0.01 M, Km(L-Methionine) 0.0019 ± 0.00015 M, Vmax 7.333e-06 ± 5e-06 mol s^-1 g^-1
Entamoeba histolytica: methionine gamma-lyase (EC 4.4.1.11), metg (Q86D28). Source: Identification and characterization of two isoenzymes of methionine gamma-lyase from Entamoeba histolytica: a key enzyme of sulfur-amino acid degradation in an anaerobic parasitic protist that lacks forward and reverse trans-sulfuration pathways (PMID 12920135).
  L-Methionine + H2O => Methanethiol + NH3 + 2-Oxobutyrate; recombinant; pH 6.8, 36 °C; concentration(L-Methionine) 0.0002 to 0.01 M, Km(L-Methionine) 0.00094 ± 0.00016 M, Vmax 6e-06 ± 3.333e-06 mol s^-1 g^-1
Porphyromonas gingivalis: methionine gamma-lyase (EC 4.4.1.11), mgl (Q7MX71). Source: Formation of methyl mercaptan from L-methionine by Porphyromonas gingivalis (PMID 11083813).
  H2O + L-Methionine => 2-Oxobutyrate + Methanethiol + NH3; cofactor Pyridoxal phosphate; recombinant; pH 8, 37 °C; Km(L-Methionine) 0.0231 M, concentration(Pyridoxal phosphate) 1e-05 M, Vmax 0.000365 mol s^-1 g^-1
Porphyromonas gingivalis: methionine gamma-lyase (EC 4.4.1.11), mgl (Q7MX71). Source: High production of methyl mercaptan by L-methionine-alpha-deamino-gamma-mercaptomethane lyase from Treponema denticola (PMID 15845368).
  H2O + L-Methionine => 2-Oxobutyrate + NH3 + Methanethiol; cofactor Pyridoxal phosphate
  H2O + L-Methionine => Methanethiol + 2-Oxobutyrate + NH3; cofactor Pyridoxal phosphate
Pseudomonas putida: methionine gamma-lyase (EC 4.4.1.11), mdeA (P13254). Source: Purification of bacterial L-methionine gamma-lyase (PMID 6742420).
  H2O + L-Methionine => Methanethiol + NH3 + 2-Oxobutyrate; cofactor Pyridoxal phosphate; pH 8, 37 °C; concentration(unknown compound) 0 to 1.25e-07 katal l^-1, concentration(L-Methionine) 0 to 0.025 M, concentration(Pyridoxal phosphate) 1e-05 M, Km(L-Methionine) 0.001 M
Treponema denticola: methionine gamma-lyase (EC 4.4.1.11), megL (Q73KL7). Source: High production of methyl mercaptan by L-methionine-alpha-deamino-gamma-mercaptomethane lyase from Treponema denticola (PMID 15845368).
  H2O + L-Methionine => NH3 + Methanethiol + 2-Oxobutyrate; cofactor Pyridoxal phosphate; rate law Michaelis-Menten; recombinant; pH 8, 37 °C; Km(L-Methionine) 0.00055 M, concentration(Pyridoxal phosphate) 1e-05 M, Vmax 0.00061 mol s^-1 g^-1
  H2O + L-Methionine => NH3 + Methanethiol + 2-Oxobutyrate; cofactor Pyridoxal phosphate
  L-Methionine + H2O => Methanethiol + 2-Oxobutyrate + NH3; cofactor Pyridoxal phosphate
Trichomonas vaginalis: methionine gamma-lyase (EC 4.4.1.11), mgl1 (O15564). Source: Trifluoromethionine, a prodrug designed against methionine gamma-lyase-containing pathogens, has efficacy in vitro and in vivo against Trichomonas vaginalis (PMID 11353620).
  L-Methionine + H2O => Methanethiol + 2-Oxobutyrate + NH3; cofactor Pyridoxal phosphate; rate law Michaelis-Menten; pH 7.5, 37 °C; specific enz. activity 5.5e-05 mol s^-1 g^-1, Km(L-Methionine) 0.0043 ± 0.0011 M